ZFY-AS1 (Homo sapiens): relations recorded in Comparative Toxicogenomics Database

ZFY-AS1 is affected by S-(1,2-dichlorovinyl)-L-cysteine [PMID 35811015]; lipopolysaccharide [PMID 35811015].